Curated chemical-gene interactions, Comparative Toxicogenomics Database
Organism: Rattus norvegicus

The compound results in decreased expression of protein:
- Il1b, Il6 (PMID 21175575)

The compound results in increased expression of protein:
- Il10 (PMID 21175575)

Compound: OXT-328 (MeSH C553002)
